GRN (granulin)
Signalling relations curated in SPIKE. Organism: Homo sapiens.

Upstream: MIR659 inhibits (-) GRN. Luciferase activity assay [Rademakers 2008, PMID 18723524]
Interacts with: GFI1B (IP) [PMID 16713569]; HOXA1 (IP) [PMID 16189514, 16713569]; HSPG2 (IP) [PMID 12900424, 16713569]; ATN1 (IP) [PMID 16713569]; TOP3B (IP) [PMID 16713569]; FAM131C (Y2H) [PMID 17145710]; SMAD9 (IP) [PMID 15231748, 16713569]; SLPI (IP) [PMID 16713569]; HK3 (IP) [PMID 16713569]; CCNT1 (IP) [PMID 16713569]; DLK1 (IP) [PMID 16713569]; CFTR (Y2H) [PMID 17145710]